Candidate Homo sapiens genes, from OCR of the figure and alias matching: AHCY

Caption: Cysteine and methionine metabolisms. The square is a pathway synthesis from glycine, serine, and threonine metabolisms to L-cysteine. http://www.genome.jp/kegg.
Paper: Role of Burkholderia pseudomallei Sigma N2 in Amino Acids Utilization and in Regulation of Catalase E Expression at the Transcriptional Level. Duong Thi Hong Diep, et al. Int J Bacteriol. 2015;2015:623967. PMC4745423, F2
Pathway figure: Cysteine and methionine metabolisms
